A compound

Properties:
- Formula: C17H18N5O9P
- Exact mass: 467.0842
- Mol weight: 467.33

Reactions:
- ATP + Salicylate <=> this compound + Diphosphate (R12640, EC 6.2.1.61, 6.2.1.65)
- this compound + CoA <=> AMP + 2-Hydroxybenzoyl-CoA (R12641, EC 6.2.1.65)
- this compound + Peptidyl-carrier protein <=> AMP + Salicyl-[peptidyl-carrier protein] (R12804, EC 6.2.1.61)

Name of this compound: (Salicyl)adenylate
KEGG compound C22233
Also called: 2-Hydroxybenzoyl-AMP; (2-Hydroxybenzoyl)adenylate

Cross-references:
- PubChem: 405226424
